(Gal)1 (GalNAc)2 (Glc)1
KEGG glycan G07311

[Properties]
- Mass: 748.7
- Composition: (Gal)1 (GalNAc)2 (Glc)1

[Cross-references]
- CCSD
- GlyTouCan: G52529IS
- JCGGDB: JCGG-STR013111
